SEMA3C: pathway-derived functional interactions
Reactome functional interaction network. Organism: Homo sapiens.

- SEMA3C is acted on by [expression control] BATF, EP300, MEF2A, MEF2C.